Pathway: L-serine biosynthesis
Organism: Campylobacter jejuni subsp. jejuni serotype O:23/36 (strain 81-176)

Class: Amino-acid biosynthesis

Sub-pathway: L-serine from 3-phospho-D-glycerate
Step 2 of 3: Phosphoserine aminotransferase, gene serC (CJJ81176_0348), UniProt A1VY45, EC 2.6.1.52
  O-phospho-L-serine + 2-oxoglutarate = 3-phosphooxypyruvate + L-glutamate [RHEA:14329]
  4-(phosphooxy)-L-threonine + 2-oxoglutarate = (R)-3-hydroxy-2-oxo-4-phosphooxybutanoate + L-glutamate [RHEA:16573]
  Cofactors: pyridoxal 5'-phosphate
  Location: Cytoplasm
  Evidence for the pathway: by sequence model
